MNXR200639: lipid IVA 3-deoxy-D-manno-octulosonic acid transferase

Reaction: CMP + alpha-Kdo-(2->6)-lipid IVA (H. pylori) + 3 H(+) = CMP-3-deoxy-alpha-D-manno-octulosonic acid + lipid IVA (H. pylori)
Mass and charge balanced.
EC numbers: 2.4.99.12 (lipid IVA 3-deoxy-D-manno-octulosonic acid transferase)

The same reaction in each source database:
- MetaCyc RXN2DNV-4: CMP-3-deoxy-beta-D-manno-octulosonate + lipid IVA (H. pylori) => alpha-Kdo-(2->6)-lipid IVA (H. pylori) + CMP + H+
